LINC02612 (Homo sapiens): relations recorded in Comparative Toxicogenomics Database

LINC02612 is affected by S-(1,2-dichlorovinyl)-L-cysteine [PMID 35811015]; lipopolysaccharide [PMID 35811015].